Ortholog: L-arabinonolactonase
KEGG ortholog K13874
Symbol: araB
EC: 3.1.1.15

Reactions catalysed:
  L-Arabinono-1,4-lactone + H2O <=> L-Arabinonate (R02526)

Pathways:
  Ascorbate and aldarate metabolism (map00053)
  Metabolic pathways (map01100)

Functional classification:
  Enzymes > 3. Hydrolases > 3.1  Acting on ester bonds > 3.1.1  Carboxylic-ester hydrolases > 3.1.1.15  L-arabinonolactonase

Cross-references:
  COG: COG3386
  GO: 0050021

References:
  Moore RA et al. Contribution of gene loss to the pathogenic evolution of Burkholderia pseudomallei and Burkholderia mallei. Infect Immun 72:4172-87 (2004) doi:10.1128/IAI.72.7.4172-4187.2004
  Watanabe S et al. Identification and characterization of L-arabonate dehydratase, L-2-keto-3-deoxyarabonate dehydratase, and L-arabinolactonase involved in an alternative pathway of L-arabinose metabolism. Novel evolutionary insight into sugar metabolism. J Biol Chem 281:33521-36 (2006) doi:10.1074/jbc.M606727200
